Tyramine
Macaca mulatta, Comparative Toxicogenomics Database, MeSH D014439

Tyramine results in increased activity of protein:
- TAAR1 (PMID 17234900)

Interactions in context:
- Tyramine binds to and results in increased activity of TAAR1 protein (PMID 15764732)
- [Tyramine binds to and results in increased activity of TAAR1 protein] which results in increased abundance of Cyclic AMP (PMID 15764732)
